Reactions and enzymes of one metabolic pathway
- carboxylesterase (EC 3.1.1.1) [Homo sapiens CES1, CES2, CES3, CES5A, OVCA2; Mus musculus Ces1c, Ces1d, Ces1e, Ces1f, Ces1, Ces3a, Ces3b, Ces5a, Ovca2; Escherichia coli K-12 frsA; Arabidopsis thaliana CXE11, CXE12, CXE13, CXE16, CXE17, CXE18, CXE1, CXE20, CXE2, CXE3, CXE4, CXE5; Bacillus subtilis subsp. subtilis str. 168 est, nap, ybfK]; arylesterase (EC 3.1.1.2) [Homo sapiens PON1, PON2, PON3; Mus musculus Pon1, Pon2, Pon3; Escherichia coli K-12 tesA]; 1,4-lactonase (EC 3.1.1.25); methylumbelliferyl-acetate deacetylase (EC 3.1.1.56) [Homo sapiens CES1, CES2, ESD]; acetylcholinesterase (EC 3.1.1.7) [Homo sapiens ACHE; Mus musculus Ache]; quorum-quenching N-acyl-homoserine lactonase (EC 3.1.1.81) [Homo sapiens PON1, PON2, PON3; Mus musculus Pon1, Pon2, Pon3]; S-formylglutathione hydrolase (EC 3.1.2.12) [Homo sapiens ESD; Mus musculus Esd; Saccharomyces cerevisiae S288C YJL068C; Escherichia coli K-12 frmB, yeiG; Arabidopsis thaliana SFGH]; alkaline phosphatase (EC 3.1.3.1) [Homo sapiens ALPP, ALPI, ALPG, ALPL; Mus musculus Iap, Alpg, Alpl; Saccharomyces cerevisiae S288C PHO8; Escherichia coli K-12 phoA; Bacillus subtilis subsp. subtilis str. 168 phoB, phoA, phoD]; glycerophosphocholine phosphodiesterase (EC 3.1.4.2) [Homo sapiens GDPD5, GPCPD1; Mus musculus Gdpd5, Gpcpd1; Saccharomyces cerevisiae S288C GDE1]; glycerophosphodiester phosphodiesterase (EC 3.1.4.46) [Escherichia coli K-12 glpQ, ugpQ; Arabidopsis thaliana GDPD1, GDPD2, GDPD3, GDPD4, GDPD5, GDPD6, GDPDL1, GDPDL3, GDPDL4, GDPDL5, GDPDL6, GDPDL7; Bacillus subtilis subsp. subtilis str. 168 glpQ, yhdW]; aryldialkylphosphatase (EC 3.1.8.1) [Homo sapiens PON1, PON3; Mus musculus Pon1, Pon3]; diisopropyl-fluorophosphatase (EC 3.1.8.2): paraoxon + H2O = diethylphosphate + 4-nitrophenol
   note: natural substrates
   ids: KEGG R05548; MetaCyc RXN-8746; SABIO-RK 5154; BRENDA BS36030
Gene names in square brackets are Swiss-Prot proteins with that EC number.

Pathway: paraoxon degradation (MetaCyc pathway; reactions matched in BKMS-react)